iron(III)-[diglucosyl-(2,3-dihydroxybenzoylserine)2] complex (cpd46416) in ModelSEED biochemistry

formula C32H36FeN2O21, charge -1, mass 839.476; SMILES O=C1N[C@@H](CO)C(=O)OC[C@H](C(=O)[O-])NC(=O)c2cc([C@@H]3O[C@H](CO)[C@@H](O)[C@H](O)[C@H]3O)cc3c2[O][FeH]2([O]c4cc([C@@H]5O[C@H](CO)[C@@H](O)[C@H](O)[C@H]5O)cc1c4[O]2)[O]3; InChIKey GCFJENJKAKJHRU-JTKYYMFJSA-M

MetaCyc CPD-21585

Formed in:
- H2O + 2 H+ + Fe(III)-{N-(2,3-dihydroxybenzoyl)-L-seryl-[N-(C-5-[deoxy-beta-D-glucosyl]-2,3-dihydroxybenzoyl)-L-serine]2} <=> 2,3-Dihydroxy-N-benzoyl-L-serine + iron(III)-[diglucosyl-(2,3-dihydroxybenzoylserine)2] complex (rxn60147)
Consumed in:
- H2O + iron(III)-[diglucosyl-(2,3-dihydroxybenzoylserine)2] complex <=> Fe(III)-[N-(C-5-[deoxy-beta-D-glucosyl]-2,3-dihydroxybenzoyl)-L-serine] + N-(C-5-[deoxy-beta-D-glucosyl]-2,3-dihydroxybenzoyl)-L-serine (rxn57197)